N-(4-Guanidinobutyl)-4-hydroxycinnamide (cpd02741) in ModelSEED biochemistry

formula C14H21N4O2, charge 1, mass 277.0; SMILES NC(=[NH2+])NCCCCNC(=O)/C=C/c1ccc(O)cc1; InChIKey AKIHYQWCLCDMMI-VMPITWQZSA-O

Synonyms: 4-coumaroylagmatine; N-(4-Guanidinobutyl)-4-hydroxycinnamamide; N-(4-guanidinobutyl)-3-(4-hydroxyphenyl)-acrylamide; p-Coumaroylagmatine

KEGG C04498; MetaCyc N-4-GUANIDINOBUTYL-4-HYDROXYCINNAMAMID

Formed in:
- Agmatine + 4-Coumaroyl-CoA <=> CoA + H+ + N-(4-Guanidinobutyl)-4-hydroxycinnamide (rxn01183, EC 2.3.1.64)
Consumed in:
- H2O2 + 2 N-(4-Guanidinobutyl)-4-hydroxycinnamide => 2 H2O + Hordatine A (rxn21613)